SCS7 (SGD:S000004885)
Organism: Saccharomyces cerevisiae S288C
Type: Gene Ontology causal activity model

Annotated activities:
- SCS7 has fatty acid 2-hydroxylase activity [PMID 9559540]
- SCS7 acts in inositol phosphoceramide metabolic process [PMID 16652392]
Other statements:
- SCS7 (located in endoplasmic reticulum) [PMID 26928762]